probable short-chain dehydrogenase (PA2099)

Organism: Pseudomonas aeruginosa PAO1
Location: Cytoplasmic Membrane
General function: metabolic process
Specific function: oxidoreductase activity

Gene Ontology
Function: oxidoreductase activity
Process: metabolic process